Curated chemical-gene interactions, Comparative Toxicogenomics Database
Organism: Homo sapiens

The compound results in increased expression of mRNA:
- CASP3, CASP7, CASP9, HMOX1, NQO1 (PMID 35985368)
- CYP1A1 (PMID 20732341)

The compound results in decreased activity of protein:
- SLC22A1, SLC22A2 (PMID 30189235)
- CAT (PMID 35985368)
- MAOA (PMID 28057462)

The compound results in increased cleavage of protein:
- CASP3, PARP1 (PMID 35985368)

The compound results in increased expression of protein:
- CYP1A1 (PMID 20732341)
- NFE2L2 (PMID 35985368)

The compound results in increased activity of protein:
- CYP1A1 (PMID 20732341)

Interactions in context:
- AHR mutant form inhibits the reaction [the compound results in increased activity of CYP1A1 protein] (PMID 20732341)
- AHR mutant form inhibits the reaction [the compound results in increased expression of CYP1A1 protein] (PMID 20732341)
- Dactinomycin inhibits the reaction [the compound results in increased expression of CYP1A1 mRNA] (PMID 20732341)
- Resveratrol inhibits the reaction [the compound results in increased activity of CYP1A1 protein] (PMID 20732341)
- the compound inhibits the reaction [SLC22A1 protein results in increased import of 4-(4-(dimethylamino)styryl)-1-methylpyridinium iodide] (PMID 30189235)
- the compound inhibits the reaction [SLC22A2 protein results in increased import of 4-(4-(dimethylamino)styryl)-1-methylpyridinium iodide] (PMID 30189235)

Effects on cell and tissue processes:
- the compound results in increased apoptotic process, in Neurons, Cell Line, Tumor (PMID 35985368)
- the compound affects ATP metabolic process, in Neurons, Cell Line, Tumor (PMID 35985368)
- [the compound affects ATP metabolic process] which results in decreased abundance of Adenosine Triphosphate, in Neurons, Cell Line, Tumor (PMID 35985368)
- the compound results in decreased cellular metabolic process, in Neurons, Cell Line, Tumor (PMID 35985368)
- the compound affects glutathione metabolic process, in Neurons, Cell Line, Tumor (PMID 35985368)
- [the compound affects glutathione metabolic process] which results in decreased abundance of Glutathione, in Neurons, Cell Line, Tumor (PMID 35985368)
- the compound affects lipid oxidation, in Neurons, Cell Line, Tumor (PMID 35985368)
- [the compound affects lipid oxidation] which results in increased abundance of Malondialdehyde, in Neurons, Cell Line, Tumor (PMID 35985368)
- the compound results in increased mitochondrial depolarization, in Neurons, Cell Line, Tumor, Mitochondria (PMID 35985368)
- the compound affects reactive oxygen species metabolic process, in Neurons, Cell Line, Tumor, Intracellular Space (PMID 35985368)
- [the compound affects reactive oxygen species metabolic process] which results in increased abundance of Reactive Oxygen Species, in Neurons, Cell Line, Tumor, Intracellular Space (PMID 35985368)
- the compound results in decreased superoxide dismutase activity, in Neurons, Cell Line, Tumor (PMID 35985368)

Compound: harman (MeSH C005010)
